Malonyl-CoA biosynthesis in Rhizobium etli (strain ATCC 51251 / DSM 11541 / JCM 21823 / NBRC 15573 / CFN 42)

Class: Lipid metabolism

Sub-pathway: malonyl-CoA from acetyl-CoA
Step 1 of 1: Acetyl-coenzyme A carboxylase carboxyl transferase subunit alpha, gene accA (RHE_CH03828), UniProt Q2K3L0, EC 2.1.3.15
  N(6)-carboxybiotinyl-L-lysyl-[protein] + acetyl-CoA = N(6)-biotinyl-L-lysyl-[protein] + malonyl-CoA [RHEA:54728]
  Location: Cytoplasm
  Function: Component of the acetyl coenzyme A carboxylase (ACC) complex. First, biotin carboxylase catalyzes the carboxylation of biotin on its carrier protein (BCCP) and then the CO(2) group is transferred by the carboxyltransferase to acetyl-CoA to form malonyl-CoA.
  Evidence for the pathway: by sequence model
Step 1 of 1: Acetyl-coenzyme A carboxylase carboxyl transferase subunit beta, gene accD (RHE_CH00023), UniProt Q2KE80, EC 2.1.3.15
  N(6)-carboxybiotinyl-L-lysyl-[protein] + acetyl-CoA = N(6)-biotinyl-L-lysyl-[protein] + malonyl-CoA [RHEA:54728]
  Location: Cytoplasm
  Evidence for the pathway: by sequence model
